Akap1: innate immunity interactions
Curated in InnateDB. Organism: Mus musculus.

- Irf8 interacts with Akap1 (physical association; Akap1 dna). chromatin immunoprecipitation array, macrophage, ascites, PMID 21731497